Reaction: (7Z,10Z,13Z,16Z,19Z)-docosapentaenoate (MNXM726718) + ACP (MNXM740696) = a docosapentaenoyl [acp] (MNXM97434) + H2O (WATER)
Not balanced or not checked.

The same reaction in each source database:
- ModelSEED: H2O + DOCOSAPENTAENOYL-ACP = ACP + Docosapentaenoic acid

Names: RXN-13011.c; RXN-13011.d; oleoyl-[acyl-carrier-protein] hydrolase
EC numbers: 3.1.2.14 (oleoyl-[acyl-carrier-protein] hydrolase)
Source identifiers: ModelSEED rxn23315, ModelSEED rxn37726
MetaNetX MNXR176556
